Target: IGDCC3
Organism: Homo sapiens
Identifier: Q8IVU1
Protein name: Immunoglobulin superfamily DCC subclass member 3

Regulation collected from pathway and interaction resources:
1. ICAM5 (Intercellular adhesion molecule 5) acts on IGDCC3 [ICELLNET; PMID 32822567]
2. IGFBP7 (Insulin-like growth factor-binding protein 7) acts on IGDCC3 [ICELLNET; PMID 32822567]
3. IGFBPL1 (Insulin-like growth factor-binding protein-like 1) acts on IGDCC3 [ICELLNET; PMID 32822567]
4. LTF (Lactotransferrin) acts on IGDCC3 [ICELLNET; PMID 32822567]
5. WFIKKN2 (WAP, Kazal, immunoglobulin, Kunitz and NTR domain-containing protein 2) acts on IGDCC3 [Cellinker, ICELLNET, Wojtowicz2020; PMID 32822567]

Intercellular roles and location: adhesion, cell adhesion, cell surface, plasma membrane, plasma membrane transmembrane, receptor, transmembrane, transmembrane predicted